MNXR112734: reaction in the MetaNetX namespace

Reaction: GDP (MNXM1103287) + G11055 (MNXM13352) = GDP-D-mannose (MNXM731352) + G10843 (MNXM9314)
Not balanced or not checked.
Compounds:
- GDP (MNXM1103287; keggG:G10620)
- G11055 (MNXM13352; keggG:G11055)
- GDP-D-mannose (MNXM731352; keggG:G10614)
- G10843 (MNXM9314; keggG:G10843)
EC numbers: 2.4.1.-

The same reaction in each source database:
- KEGG R09303: GDP-D-mannose + G10843 <=> GDP + G11055
